RHEA:35351: octadecanoyl-CoA + NADP(+) = (2E)-octadecenoyl-CoA + NADPH + H(+)

Left side:
- octadecanoyl-CoA [stearoyl-CoA(4−)]: CHEBI:57394; formula C39H66N7O17P3S, charge -4; SMILES CCCCCCCCCCCCCCCCCC(=O)SCCNC(=O)CCNC(=O)[C@H](O)C(C)(C)COP(=O)([O-])OP(=O)([O-])OC[C@H]1O[C@@H](n2cnc3c(N)ncnc32)[C@H](O)[C@@H]1OP(=O)([O-])[O-]
- NADP(+) [NADP(3−)]: CHEBI:58349; formula C21H25N7O17P3, charge -3; SMILES NC(=O)c1ccc[n+]([C@@H]2O[C@H](COP(=O)([O-])OP(=O)([O-])OC[C@H]3O[C@@H](n4cnc5c(N)ncnc54)[C@H](OP(=O)([O-])[O-])[C@@H]3O)[C@@H](O)[C@H]2O)c1
Right side:
- (2E)-octadecenoyl-CoA [trans-2-octadecenoyl-CoA(4−)]: CHEBI:71412; formula C39H64N7O17P3S, charge -4; SMILES CCCCCCCCCCCCCCC/C=C/C(=O)SCCNC(=O)CCNC(=O)[C@H](O)C(C)(C)COP(=O)([O-])OP(=O)([O-])OC[C@H]1O[C@@H](n2cnc3c(N)ncnc32)[C@H](O)[C@@H]1OP(=O)([O-])[O-]
- NADPH [NADPH(4−)]: CHEBI:57783; formula C21H26N7O17P3, charge -4; SMILES NC(=O)C1=CN([C@@H]2O[C@H](COP(=O)([O-])OP(=O)([O-])OC[C@H]3O[C@@H](n4cnc5c(N)ncnc54)[C@H](OP(=O)([O-])[O-])[C@@H]3O)[C@@H](O)[C@H]2O)C=CC1
- H(+) [hydron]: CHEBI:15378; formula H, charge 1; SMILES [H+]
Reaction SMILES (left to right): CCCCCCCCCCCCCCCCCC(=O)SCCNC(=O)CCNC(=O)[C@H](O)C(C)(C)COP(=O)([O-])OP(=O)([O-])OC[C@H]1O[C@@H](N2C=NC3=C2N=CN=C3N)[C@H](O)[C@@H]1OP(=O)([O-])[O-].NC(=O)C1=CC=C[N+]([C@@H]2O[C@H](COP(=O)([O-])OP(=O)([O-])OC[C@H]3O[C@@H](N4C=NC5=C4N=CN=C5N)[C@H](OP(=O)([O-])[O-])[C@@H]3O)[C@@H](O)[C@H]2O)=C1>>CCCCCCCCCCCCCCC/C=C/C(=O)SCCNC(=O)CCNC(=O)[C@H](O)C(C)(C)COP(=O)([O-])OP(=O)([O-])OC[C@H]1O[C@@H](N2C=NC3=C2N=CN=C3N)[C@H](O)[C@@H]1OP(=O)([O-])[O-].NC(=O)C1=CN([C@@H]2O[C@H](COP(=O)([O-])OP(=O)([O-])OC[C@H]3O[C@@H](N4C=NC5=C4N=CN=C5N)[C@H](OP(=O)([O-])[O-])[C@@H]3O)[C@@H](O)[C@H]2O)C=CC1.[H+]
Status: approved, chemically balanced.
Gene Ontology function: GO:0019166 trans-2-enoyl-CoA reductase (NADPH) activity
Cross-references: Reactome R-HSA-548831.4
Specific form of: a long-chain (2E)-enoyl-CoA + NADPH + H(+) = a long-chain 2,3-saturated fatty acyl-CoA + NADP(+) (RHEA:87663)

Enzymes curated in Swiss-Prot (5 proteins, 5 organisms):
- Homo sapiens (Human): TECR, Very-long-chain enoyl-CoA reductase (Q9NZ01; physiological direction right-to-left; experimental; PMID:12482854)
- Mus musculus (Mouse): Tecr, Very-long-chain enoyl-CoA reductase (Q9CY27; physiological direction right-to-left; experimental; PMID:12482854)
- Saccharomyces cerevisiae (strain ATCC 204508 / S288c) (Baker's yeast): TSC13, Very-long-chain enoyl-CoA reductase (Q99190; physiological direction right-to-left; experimental; PMID:12087109, PMID:17719544)
- Bos taurus (Bovine): TECR, Very-long-chain enoyl-CoA reductase (Q3ZCD7; physiological direction right-to-left; by similarity)
- Rattus norvegicus (Rat): Tecr, Very-long-chain enoyl-CoA reductase (Q64232; physiological direction right-to-left; by similarity)

Literature: PMID:12482854, PMID:12087109, PMID:24220030
